Chorismate biosynthesis in Bifidobacterium longum (strain DJO10A)

Class: Metabolic intermediate biosynthesis

Sub-pathway: chorismate from D-erythrose 4-phosphate and phosphoenolpyruvate
Step 6 of 7: 3-phosphoshikimate 1-carboxyvinyltransferase, gene aroA (BLD_0723), UniProt B3DSQ0, EC 2.5.1.19
  3-phosphoshikimate + phosphoenolpyruvate => 5-O-(1-carboxyvinyl)-3-phosphoshikimate + phosphate [RHEA:21256]
  Location: Cytoplasm
  Evidence for the pathway: by sequence model
Step 7 of 7: Chorismate synthase, gene aroC (BLD_0612), UniProt B3DSD9, EC 4.2.3.5
  5-O-(1-carboxyvinyl)-3-phosphoshikimate = chorismate + phosphate [RHEA:21020]
  Cofactors: FMNH2
  Function: Catalyzes the anti-1,4-elimination of the C-3 phosphate and the C-6 proR hydrogen from 5-enolpyruvylshikimate-3-phosphate (EPSP) to yield chorismate, which is the branch point compound that serves as the starting substrate for the three terminal pathways of aromatic amino acid biosynthesis. This reaction introduces a second double bond into the aromatic ring system.
  Evidence for the pathway: by sequence model
